Reaction: ATP (MNXM3) + dUDP (MNXM572) = ADP (MNXM40333) + dUTP (MNXM452)
Mass and charge balanced.

The same reaction in each source database:
- BiGG: ADP C10H12N5O10P2 + DUTP C9H11N2O14P3 = ATP C10H12N5O13P3 + DUDP C9H11N2O11P2
- KEGG: ATP + dUDP <=> ADP + dUTP
- MetaCyc: ATP + dUDP => ADP + dUTP
- Rhea: dUDP + ATP = dUTP + ADP
- SABIO-RK: ATP + dUDP = ADP + dUTP
- ModelSEED: ATP + dUDP = ADP + dUTP
- VMH: ATP + dUDP => ADP + dUTP

Names: Nucleoside-diphosphate kinase (ATP:dUDP); ATP:dUDP phosphotransferase, mitochondria; Nucleoside-diphosphate kinase (ATP:dUDP), nuclear; ATP:dUDP phosphotransferase; R02331; dUDP phosphotransferase; dudp kinase; nucleoside-diphosphate kinase (ATP:dUDP); nucleoside-diphosphatekinase-ATP-dUDP; DUDPKIN-RXN.n; DUDPKIN-RXN.d; DUDPKIN-RXN.m; rxn274_v; nucleoside-diphosphate kinase
EC numbers: 2.7.4.6 (nucleoside-diphosphate kinase)
Source identifiers: BiGG NDPK6, BiGG NDPK6m, BiGG NDPK6n, KEGG R02331, MetaCyc DUDPKIN-RXN, Rhea 28582, SABIO-RK 421, ModelSEED rxn01678, ModelSEED rxn19645, ModelSEED rxn27842, ModelSEED rxn27843, ModelSEED rxn33340, VMH NDPK6, VMH NDPK6m, VMH NDPK6n
MetaNetX MNXR101938
